Glycolysis/Gluconeogenesis in Escherichia coli W
Subsystem of iWFL_1372, a genome-scale metabolic model of Escherichia coli W. It holds 22 reactions and 33 genes.

1. Enolase, EC 4.2.1.11
   D-Glycerate 2-phosphate <-> H2O + Phosphoenolpyruvate  (cytosol)
   Genes: eno [ECW_m2988]

2. Pyruvate kinase, EC 2.7.1.40
   ADP + H+ + Phosphoenolpyruvate -> ATP + Pyruvate  (cytosol)
   Genes: pykA [ECW_m2029] or pykF [ECW_m1843]

3. Pyruvate dehydrogenase, EC 1.8.1.4, 1.2.1.51, 1.2.4.1, 2.3.1.12
   CoA + NAD+ + Pyruvate -> Acetyl-CoA + CO2 + NADH  (cytosol)
   Genes: aceE [ECW_m0111] and aceF [ECW_m0112] and lpd [ECW_m0113]

4. Phosphoenolpyruvate synthase, EC 2.7.9.2
   ATP + H2O + Pyruvate -> AMP + 2 H+ + Phosphoenolpyruvate + Phosphate  (cytosol)
   Genes: pps [ECW_m1871]

5. Glucose-1-phosphatase, EC 3.1.3.10
   D-Glucose 1-phosphate + H2O -> D-Glucose + Phosphate  (periplasm)
   Genes: agp [ECW_m1112]

6. Phosphoglycerate mutase, EC 5.4.2.1, 5.4.2.11, 5.4.2.12
   D-Glycerate 2-phosphate <-> 3-Phospho-D-glycerate  (cytosol)
   Genes: gpmM [ECW_m3891] or ytjC [ECW_m4757] or gpmA [ECW_m0810]

7. Phosphoglycerate kinase, EC 2.7.2.3
   3-Phospho-D-glycerate + ATP <-> 3-Phospho-D-glyceroyl phosphate + ADP  (cytosol)
   Genes: pgk [ECW_m3181]

8. Glyceraldehyde-3-phosphate dehydrogenase, EC 1.2.1.12, 1.2.1.59
   Glyceraldehyde 3-phosphate + NAD+ + Phosphate <-> 3-Phospho-D-glyceroyl phosphate + H+ + NADH  (cytosol)
   Genes: gapA [ECW_m1948]

9. Fructose 6-phosphate aldolase, EC 4.1.2
   D-Fructose 6-phosphate <-> Dihydroxyacetone + Glyceraldehyde 3-phosphate  (cytosol)
   Genes: fsaA [ECW_m0883] or fsaB [ECW_m4303]

10. Fructose-bisphosphate aldolase, EC 4.1.2.13
   D-Fructose 1,6-bisphosphate <-> Dihydroxyacetone phosphate + Glyceraldehyde 3-phosphate  (cytosol)
   Genes: fbaB [ECW_m2298] or ydjI [ECW_m1942] or fbaA [ECW_m3180]

11. Triose-phosphate isomerase, EC 5.3.1.1
   Dihydroxyacetone phosphate <-> Glyceraldehyde 3-phosphate  (cytosol)
   Genes: tpiA [ECW_m4271]

12. Fructose-bisphosphatase, EC 3.1.3.11
   D-Fructose 1,6-bisphosphate + H2O -> D-Fructose 6-phosphate + Phosphate  (cytosol)
   Genes: glpX [ECW_m4277] or fbp [ECW_m4593] or yggF [ECW_m3190]

13. Phosphofructokinase, EC 2.7.1.11
   ATP + D-Fructose 6-phosphate -> ADP + D-Fructose 1,6-bisphosphate + H+  (cytosol)
   Genes: pfkA [ECW_m4268] or pfkB [ECW_m1892]

14. Glucose-6-phosphate isomerase, EC 5.3.1.9
   D-Glucose 6-phosphate <-> D-Fructose 6-phosphate  (cytosol)
   Genes: pgi [ECW_m4388]

15. Glucose-6-phosphate phosphatase, EC 3.1.3.9, 3.1.3.58
   D-Glucose 6-phosphate + H2O -> D-Glucose + Phosphate  (cytosol)
   Genes: ybiV [ECW_m0880]

16. Hexokinase (D-glucose:ATP), EC 2.7.1.1, 2.7.1.2
   ATP + D-Glucose -> ADP + D-Glucose 6-phosphate + H+  (cytosol)
   Genes: glk [ECW_m2621]

17. 1,4-alpha-glucan branching enzyme (glycogen -> bglycogen), EC 2.4.1.18
   Glycogen -> Branching glycogen  (cytosol)
   Genes: glgB [ECW_m3692]

18. Glycogen phosphorylase, EC 2.4.1.1
   Branching glycogen + Phosphate -> D-Glucose 1-phosphate  (cytosol)
   Genes: malP [ECW_m3675] or glgP [ECW_m3688]

19. Glucose-1-phosphate adenylyltransferase, EC 2.7.7.27
   ATP + D-Glucose 1-phosphate + H+ -> ADPglucose + Diphosphate  (cytosol)
   Genes: glgC [ECW_m3690]

20. Glycogen synthase (ADPGlc), EC 2.4.1.21
   ADPglucose -> ADP + Glycogen + H+  (cytosol)
   Genes: glgA [ECW_m3689]

21. Glycogen phosphorylase
   Glycogen + Phosphate -> D-Glucose 1-phosphate  (cytosol)
   Genes: glgP [ECW_m3688] or malP [ECW_m3675]

22. Glycogen debranching enzyme (bglycogen -> glycogen), EC 2.4.1.18
   Branching glycogen -> Glycogen  (cytosol)
   Genes: glgX [ECW_m3691]